A compound

Properties
  Formula: C35H46O20
  Exact mass: 786.2582
  Mol weight: 786.73

The compound described above: Purpureaside C
KEGG compound C10488

Cross-references
  CAS: 108648-07-3
  PubChem: 12671
  KNApSAcK: C00002769
  NIKKAJI: J2.773.261E
